H 1356
Mus musculus, Comparative Toxicogenomics Database, MeSH C411572

Interactions in context:
- H 1356 inhibits the reaction [Amino Acids inhibits the reaction [KL gene mutant form results in increased expression of BAX protein]] (PMID 25309793)
- H 1356 inhibits the reaction [Amino Acids inhibits the reaction [KL gene mutant form results in decreased expression of BCL2 protein]] (PMID 25309793)
- H 1356 inhibits the reaction [Amino Acids inhibits the reaction [KL gene mutant form results in decreased expression of BCL2L1 protein]] (PMID 25309793)
- H 1356 inhibits the reaction [Amino Acids inhibits the reaction [KL gene mutant form results in increased expression of CASP3 protein modified form]] (PMID 25309793)
- H 1356 inhibits the reaction [Amino Acids inhibits the reaction [KL gene mutant form results in decreased phosphorylation of CREB1 protein]] (PMID 25309793)
- H 1356 inhibits the reaction [Amino Acids inhibits the reaction [KL gene mutant form results in decreased phosphorylation of GSK3B protein]] (PMID 25309793)
- H 1356 inhibits the reaction [Amino Acids inhibits the reaction [KL gene mutant form results in decreased expression of IGF1 mRNA]] (PMID 25309793)
- H 1356 inhibits the reaction [IGF1 protein inhibits the reaction [1-Methyl-4-phenyl-1,2,3,6-tetrahydropyridine results in increased expression of NOS2 mRNA]] (PMID 33035625)
- H 1356 inhibits the reaction [IGF1 protein inhibits the reaction [1-Methyl-4-phenyl-1,2,3,6-tetrahydropyridine results in increased expression of NOS2 protein]] (PMID 33035625)
- H 1356 inhibits the reaction [IGF1 protein inhibits the reaction [1-Methyl-4-phenyl-1,2,3,6-tetrahydropyridine results in increased expression of PTGS2 mRNA]] (PMID 33035625)
- H 1356 inhibits the reaction [IGF1 protein inhibits the reaction [1-Methyl-4-phenyl-1,2,3,6-tetrahydropyridine results in increased expression of PTGS2 protein]] (PMID 33035625)
- H 1356 inhibits the reaction [Amino Acids inhibits the reaction [KL gene mutant form results in decreased expression of IGF1R mRNA]] (PMID 25309793)
- H 1356 inhibits the reaction [Amino Acids inhibits the reaction [KL gene mutant form results in decreased phosphorylation of MAPK1 protein]] (PMID 25309793)
- H 1356 inhibits the reaction [Amino Acids inhibits the reaction [KL gene mutant form results in decreased phosphorylation of MAPK3 protein]] (PMID 25309793)
- H 1356 inhibits the reaction [Amino Acids inhibits the reaction [KL gene mutant form results in increased abundance of Malondialdehyde]] (PMID 25309793)
- H 1356 inhibits the reaction [Amino Acids inhibits the reaction [KL gene mutant form results in increased phosphorylation of MAPK8 protein]] (PMID 25309793)
- H 1356 inhibits the reaction [Amino Acids inhibits the reaction [KL gene mutant form results in increased phosphorylation of MAPK9 protein]] (PMID 25309793)

Effects on cell and tissue processes:
- H 1356 inhibits the reaction [Amino Acids inhibits the reaction [KL gene mutant form results in decreased activation of protein kinase B activity]], in Hippocampus (PMID 25309793)
- H 1356 inhibits the reaction [Amino Acids inhibits the reaction [KL gene mutant form results in increased lipid oxidation]], in Hippocampus (PMID 25309793)
- H 1356 inhibits the reaction [Amino Acids inhibits the reaction [KL gene mutant form results in increased protein oxidation]], in Hippocampus (PMID 25309793)
